Pathway figure: Integrated analysis of GC-MS and LC-MS profiles
Paper: Regulatory Diversity and Functional Analysis of Two-Component Systems in Cyanobacterium Synechocystis sp. PCC 6803 by GC-MS Based Metabolomics. Mengliang Shi, et al. Front Microbiol. 2020;11:403. PMC7090099, F3
Candidate Homo sapiens genes, from OCR of the figure and alias matching: CAT, ACE, DAP, GIP

Caption: Integrated analysis of GC-MS and LC-MS profiles. (A) Pathway view of metabolite changes in Δsll1330, differential regulated metabolites were represented by color, red for down-regulated and green for up-regulated. (B) Pathway view of metabolite changes in Δslr6040, differential regulated metabolites were represented by color, red for down-regulated and green for up-regulated.
